Ap1m1 (MGI:MGI:102776)
GO-CAM causal activity model. Organism: Mus musculus.

Annotated activities:
- Ap1m1 acts causally upstream of or within vesicle-mediated transport [author statement supported by traceable reference: PMID 9714600]
- Ap1m1 acts causally upstream of or within intracellular protein transport [author statement supported by traceable reference: PMID 9714600]
Other statements:
- Ap1m1 (located in trans-Golgi network) [author statement supported by traceable reference: PMID 9714600]